Organism: Pseudomonas aeruginosa (strain LESB58)

Sub-pathway: lipid IV(A) from (3R)-3-hydroxytetradecanoyl-[acyl-carrier-protein] and UDP-N-acetyl-alpha-D-glucosamine
Step 1 of 6: Acyl-[acyl-carrier-protein]--UDP-N-acetylglucosamine O-acyltransferase, gene lpxA (PLES_13911), UniProt B7V7U4, EC 2.3.1.129
  a (3R)-hydroxyacyl-[ACP] + UDP-N-acetyl-alpha-D-glucosamine = a UDP-3-O-[(3R)-3-hydroxyacyl]-N-acetyl-alpha-D-glucosamine + holo-[ACP] [RHEA:67812]
  Location: Cytoplasm
  Function: Involved in the biosynthesis of lipid A, a phosphorylated glycolipid that anchors the lipopolysaccharide to the outer membrane of the cell.
  Evidence for the pathway: by sequence model
Step 2 of 6: UDP-3-O-acyl-N-acetylglucosamine deacetylase, gene lpxC (PLES_47851), UniProt B7UZI4, EC 3.5.1.108
  a UDP-3-O-[(3R)-3-hydroxyacyl]-N-acetyl-alpha-D-glucosamine + H2O = a UDP-3-O-[(3R)-3-hydroxyacyl]-alpha-D-glucosamine + acetate [RHEA:67816]
  Cofactors: Zn(2+)
  Function: Catalyzes the hydrolysis of UDP-3-O-myristoyl-N-acetylglucosamine to form UDP-3-O-myristoylglucosamine and acetate, the committed step in lipid A biosynthesis.
  Evidence for the pathway: by sequence model
Step 4 of 6: UDP-2,3-diacylglucosamine hydrolase, gene lpxH (PLES_35371), UniProt B7VB87, EC 3.6.1.54
  UDP-2-N,3-O-bis[(3R)-3-hydroxytetradecanoyl]-alpha-D-glucosamine + H2O = 2-N,3-O-bis[(3R)-3-hydroxytetradecanoyl]-alpha-D-glucosaminyl 1-phosphate + UMP + 2 H(+) [RHEA:25213]
  Cofactors: Mn(2+)
  Location: Cell inner membrane; Peripheral membrane protein; Cytoplasmic side
  Evidence for the pathway: by sequence model
Step 6 of 6: Tetraacyldisaccharide 4'-kinase, gene lpxK (PLES_20811), UniProt B7V147, EC 2.7.1.130
  a lipid A disaccharide + ATP = a lipid IVA + ADP + H(+) [RHEA:67840]
  Evidence for the pathway: by sequence model

Pathway: lipid IV(A) biosynthesis (glycolipid biosynthesis) in Pseudomonas aeruginosa (strain LESB58).
